Caption: Fatty acid metabolism and heterologous alkane production in fungi. The S. elongatus FAR and FADO genes were heterologously expressed in A. carbonarius. The introduced alkane biosynthetic pathway is marked with green arrows. The FADO enzyme requires ferredoxin (Fdx), ferredoxin reductase (Fpr) and NADPH as cofactor. The endogenous source supplying these cofactors is not known. The fatty acid metabolism involves the ATP-citrate lyase (ACL), acetyl CoA carboxylase (ACC), fatty acid synthase (FAS) and palmitoyl-ACP thioesterase (PAT). Fatty aldehydes are potentially converted into free fatty acids by the fatty aldehyde dehydrogenase (FALDH)
Paper: Alkane biosynthesis by Aspergillus carbonarius ITEM 5010 through heterologous expression of Synechococcus elongatus acyl-ACP/CoA reductase and aldehyde deformylating oxygenase genes. Malavika Sinha, et al. AMB Express. 2017;7:18. PMC5216010, F1
Pathway figure: Fatty acid metabolism and heterologous alkane production in fungi
